lactose degradation II in an organism that the file does not name
Subsystem of OptFlux repository model iCyc792, a genome-scale metabolic model of an organism that the file does not name. It holds 1 reaction and 1 gene.
The model file names no subsystems; reactions are grouped by the subsystem or pathway that their identifiers have in BiGG, VMH, KEGG or MetaCyc, so a group may be only a fragment of its pathway.

1. 3-Ketolactose galactohydrolase (rxn03273), EC 3.2.1.23
   H2O + 3-Ketolactose -> beta-D-Glucose + 3-Keto-beta-D-galactose  (cytosol)
   Genes: PCC7424_4426